Pathway figure: Possible interactions between heat stress and defense responses in plant
Paper: Molecular Communications between Plant Heat Shock Responses and Disease Resistance. Jae-Hoon Lee, et al. Mol Cells. 2012 Aug 31;34(2):109-116. PMC3887810, F1

Caption: Possible interactions between heat stress and defense responses in plant. The increased intracellular Ca2+ levels triggered by heat stress activate calmodulin (CaM), which is then thought to drive transcriptional reprogramming via the heat shock transcription factor (Hsf). Heat stress is thought to shift heat shock proteins (Hsps) that chaperone Resistance (R) proteins for effector--triggered immunity (ETI) to unfolded protein responses (UPR) in the cytoplasm, resulting in destabilized R proteins and impaired ETI (solid lines). The heat stress-activated CaM may also disrupt ETI by blocking secretory defense responses via MLO and/or by inhibiting transcription of EDS1 via AtSR1 (dotted lines). In the ER, high temperature is also thought to shift the BiP/IRE1-mediated protein folding pathway for heat stress responses, resulting in reduced PM delivery or secretion of defense-related molecules. The cytosolic and ER UPR also triggers transcriptional reprogramming for heat responses.
